Organism: Shewanella woodyi (strain ATCC 51908 / MS32)

Sub-pathway: L-kynurenine from L-tryptophan
Step 1 of 2: Tryptophan 2,3-dioxygenase, gene kynA (Swoo_1403), UniProt B1KJM2, EC 1.13.11.11
  L-tryptophan + O2 = N-formyl-L-kynurenine [RHEA:24536]
  Cofactors: heme
  Function: Heme-dependent dioxygenase that catalyzes the oxidative cleavage of the L-tryptophan (L-Trp) pyrrole ring and converts L-tryptophan to N-formyl-L-kynurenine. Catalyzes the oxidative cleavage of the indole moiety.
  Evidence for the pathway: by sequence model

Pathway: L-tryptophan degradation via kynurenine pathway (amino-acid degradation) in Shewanella woodyi (strain ATCC 51908 / MS32).
